PRS4 (SGD:S000000164)
GO-CAM causal activity model. Organism: Saccharomyces cerevisiae S288C.

Annotated activities:
- PRS4 acts in 5-phosphoribose 1-diphosphate biosynthetic process [PMID 15280369]
Other statements:
- PRS4 (contributes to ribose phosphate diphosphokinase activity) [PMID 15280369]
- PRS4 (located in cytoplasm) [PMID 14562095]
- PRS4 (part of ribose phosphate diphosphokinase complex) [PMID 15280369]